Nucleotide metabolism: Purine metabolism in an organism that the file does not name
Subsystem of OptFlux repository model iLB1027, a genome-scale metabolic model of an organism that the file does not name. It holds 3 reactions and 3 genes.
The model file names no subsystems; reactions are grouped by the subsystem or pathway that their identifiers have in BiGG, VMH, KEGG or MetaCyc, so a group may be only a fragment of its pathway.

1. PPGPP phosphohydrolase, EC 3.1.7.2
   Guanosine 3',5'-bis(diphosphate) + H2O → H+ + Diphosphate + GDP  (cytoplasm)
   Genes: G_305834

2. Carbamate kinase
   NH4+ + ATP + CO2 → ADP + Carbamoyl phosphate + 2 H+  (mitochondrion)
   Genes: G_305496

3. ATP:Sulfate adenylyltransferase, chloroplast
   Sulfate + H+ + ATP → Diphosphate + Adenylyl sulfate  (chloroplast)
   Genes: G_307112